Spatial expression information of relevant structural genes in tea catechin biosynthesis and potential transcriptional regulation networks in tea tender shoot
Spatial transcriptome analysis of the tea tender shoot sheds light on transcriptional regulation of characteristic metabolites. Cheng Zhang, et al. Hortic Res. 2026 Apr;13(4). PMC13102515, F3

Spatial expression information of relevant structural genes in tea catechin biosynthesis and potential transcriptional regulation networks in tea tender shoot. (a) The biosynthesis pathway of catechins in tea plants. ANR, ANS, CHI, CHS, DFR, F3′5′H, F3H, F3′H, FLS, LAR, 4CL, PAL, and SCPL represent genes encoding anthocyanidin reductase, anthocyanidin synthase, chalcone isomerase, chalcone synthase, flavonoid 3′,5′-hydroxylase, flavanone 3-hydroxylase, flavanone 3′-hydroxylase, flavonol synthase, leucoanthocyanidin reductase, 4-coumarate-CoA ligase, phenylalanine ammonia-lyase, and serine carboxypeptidase-like acyltransferase, respectively. (b) Heatmap shows the spatial expression pattern of catechin biosynthesis pathway genes in tea plants. (c) Interaction network between structural genes and potential TFs in the catechin biosynthesis pathway. Based on the coexpression patterns of genes across different groups, TFs potentially involved in regulation were screened by identifying those that exhibited expression trends consistent with the structural genes. The colored octagons represent the structural genes associated with catechin biosynthesis. The color-coded squares represent TFs potentially regulating structural genes, with gray lines depicting regulatory connections between these TFs and structural genes. The numerical annotations indicate the gene count of the corresponding TFs

Automatic matches of the figure's words to Homo sapiens gene names (unchecked): TH, MYB, ERF
